Gpi1: innate immunity interactions
Curated in InnateDB. Organism: Mus musculus.

Eed interacts with Gpi1 (physical association). coimmunoprecipitation, stem cell, embryo, PMID 24457600; affinity chromatography technology, PMID 24457600